An Epigenetic Insight into NLRP3 Inflammasome Activation in Inflammation-Related Processes
An Epigenetic Insight into NLRP3 Inflammasome Activation in Inflammation-Related Processes. Aroa Baragaño Raneros, et al. Biomedicines. 2021 Nov;9(11):1614. PMC8615487, F2

Direct and indirect mechanisms of epigenetic regulation modulating NLRP3 inflammasome activation. A variety of epigenetic mechanisms (DNA methylation, acetylation/deacetylation dynamics and miRNAs) are directly involved in the transcriptional regulation of inflammasome components. They are also indirectly involved through the modulation of factors and processes that participate in the assembly and activation of the NLRP3 inflammasome. (A). DNA methylation: During differentiation of monocytes to macrophages, regulatory regions of the ASC, CASP1, and IL1B genes are demethylated, thus enabling them to be expressed. In fact, NLRP3 is hypomethylated in infections and idiopathic syndromes to allow its transcription and further activation. ASC hypermethylation could condition the survival of tumor cells, and also contributes to alleviate cardiac failure, when exercise prevents its demethylation. (B). Acetylation/deacetylation dynamics: changes in the acetylation dynamics of genes involved in the NF-κB pathway lead to alterations in NLRP3, ASC, Caspase-1 and IL-1β transcription. During Leishmania amazonensis infection, impaired acetylation of H3K9 and H3K14 in MYD88 and RelA, blocks IκBα phosphorylation and NF-κB activation. Similarly, in acute gouty arthritis and cerebral ischemia, overexpression of BRD4 allows the expression of inflammasome components through activation of the NF-κB pathway. The recruitment of p-STAT3 and the acetylation of histones H3(K9) and H4 in the NLRP3 promoter region triggers its expression. Moreover, acetylation of the PYD domain of NLRP3 in macrophages is required for proper assembly with ASC. (C). miRNAs: downregulation of diverse miRNAs (miR-223, miR-7, miR-30e, miR-22, and miR-495) or hypermethylation of miR-145 during the development of the diseases leads to increased expression of all inflammasome components and further NLRP3 inflammasome activation. (D). Indirect regulation: epigenetic mechanisms involved in the expression of transcription factors (N2, C/EBPβ, CtBPs and XBP1), modulators of ROS production (TXNIP, and UCP2), genes encoding microtubule stabilization proteins, such as MARK4, and autophagy (ATG5) could facilitate changes in the expression of NLRP3 inflammasome components and stop the inflammasome activation.

Candidate Homo sapiens genes, from OCR of the figure and alias matching: TET2, NLRP3, IL16, BRD4, RELA, XBP1, MYD88, STAT3, SIRT3, SIRT2, ELF3, MARK4, TXNIP, UCP2
